Curated chemical-gene interactions, Comparative Toxicogenomics Database
Organism: organism not stated

Interactions in context:
- the compound binds to and results in decreased activity of [GRIN2A protein binds to GRIN1 protein] (PMID 14718249)
- the compound binds to and results in decreased activity of [GRIN2B protein binds to GRIN1 protein] (PMID 14718249)
- the compound binds to and results in decreased activity of [GRIN2C protein binds to GRIN1 protein] (PMID 14718249)
- the compound binds to and results in decreased activity of [GRIN2D protein binds to GRIN1 protein] (PMID 14718249)

Compound: 5-(alpha-methyl-4-bromobenzylamino)phosphonomethyl-1,4-dihydroquinoxaline-2,3-dione (MeSH C498554)
